Organism: Francisella tularensis subsp. tularensis (strain WY96-3418)

Sub-pathway: GMP from XMP (L-Gln route)
Step 1 of 1: GMP synthase [glutamine-hydrolyzing], gene guaA (FTW_0926), UniProt A4IXW6, EC 6.3.5.2
  XMP + L-glutamine + ATP + H2O = GMP + L-glutamate + AMP + diphosphate + 2 H(+) [RHEA:11680]
  Function: Catalyzes the synthesis of GMP from XMP.
  Evidence for the pathway: by sequence model

Pathway: GMP biosynthesis (purine metabolism) in Francisella tularensis subsp. tularensis (strain WY96-3418).
